Pathway: chorismate biosynthesis
Organism: Bifidobacterium longum subsp. infantis (strain ATCC 15697 / DSM 20088 / JCM 1222 / NCTC 11817 / S12)

Class: Metabolic intermediate biosynthesis

Sub-pathway: chorismate from D-erythrose 4-phosphate and phosphoenolpyruvate
Step 7 of 7: Chorismate synthase, gene aroC (Blon_1598), UniProt B7GS97, EC 4.2.3.5
  5-O-(1-carboxyvinyl)-3-phosphoshikimate = chorismate + phosphate [RHEA:21020]
  Cofactors: FMNH2
  Function: Catalyzes the anti-1,4-elimination of the C-3 phosphate and the C-6 proR hydrogen from 5-enolpyruvylshikimate-3-phosphate (EPSP) to yield chorismate, which is the branch point compound that serves as the starting substrate for the three terminal pathways of aromatic amino acid biosynthesis. This reaction introduces a second double bond into the aromatic ring system.
  Evidence for the pathway: by sequence model
